# L-lyxonate dehydratase
EC 4.2.1.176
Class: Lyases > Carbon-oxygen lyases > Hydro-lyases
Systematic name: L-lyxonate hydro-lyase
Also called: lyxD (gene name)

Reaction:
* L-lyxonate = 2-dehydro-3-deoxy-L-arabinonate + H2O

Reactions in KEGG:
* L-Lyxonate <=> 2-Dehydro-3-deoxy-L-arabinonate + H2O (R12761)

Substrates:
* L-lyxonate

Products:
* 2-dehydro-3-deoxy-L-arabinonate; H2O

Pathways:
* Ascorbate and aldarate metabolism (map00053)
* Metabolic pathways (map01100)

Comment:
* The enzyme, characterized from several bacterial species, is involved in an L-lyxonate degradation pathway.

Orthologs:
* L-lyxonate dehydratase (lxyD, K25260)

History:
* EC 4.2.1.176 created 2021

References:
* Ghasempur S et al. Discovery of a novel L-lyxonate degradation pathway in Pseudomonas aeruginosa PAO1. Biochemistry 53:3357-66 (2014) PMID:24831290
